Organism: Homo sapiens

Ligands in cell-cell communication lists:
- RSPO4 (R-spondin-4): listed by ICELLNET (via LIANA), LIANA consensus

Receptor: LGR4+LRP6